Reaction class: C1b-C4a:C5a+*-*+O4a:C5a-C5a
KEGG reaction class RC01841 (atom-type changes at the reaction centre, the different atoms and the matched atoms)

Substrate-product pairs:
  Methylglyoxal / Pentane-2,4-dione

Reactions:
  Pentane-2,4-dione + Oxygen <=> Acetate + Methylglyoxal (R07183)
